The Cell Wall (Outer Membrane) Porin-2 (PorA2) Family (TC 1.B.98)

Transporter Classification Database family. Class 1: Channels/Pores; subclass 1.B: β-Barrel Porins. 9 transport systems.

1.B.98.1.1  Mycolic acid outer membrane porin, PorA(2) of 374 aas and 2 hydrophobic peaks at its N- and C-termini. The protein forms pores that are slightly cation-selective.
Example: PorA of Corynebacterium amycolatum
Protein: porA (C0HJE6) - Porin PorA - Corynebacterium amycolatum - 2 TMS - Secreted

1.B.98.1.2  DUF3068 PorA porin of 364 aas and two TMSs, N- and C-terminal.
Example: PorA of Corynebacterium diphtheriae
Protein: WP_196973084.1 - DUF3068 domain-containing protein - Corynebacterium diphtheriae - 2 TMS

1.B.98.1.3  DUF3068 domain-containing protein, PorA, of 331 aas and 2 N- and C-terminal TMSs.
Example: PorA(2) of Streptomyces inusitatus
Protein: WP_190123923.1 - DUF3068 domain-containing protein - Streptomyces inusitatus - 2 TMS

1.B.98.1.4  PorA of 340 aas and 2 TMSs.
Example: PorA of Actinoallomurus bryophytorum
Protein: WP_246122516.1 - DUF3068 domain-containing protein - Actinoallomurus bryophytorum - 1 TMS

1.B.98.1.5  DUF3068 domain-containing protein, PorA(2) of 359 aas with 2 TMSs.
Example: PorA(2) of Nocardiopsis potens
Protein: WP_017593487.1 - DUF3068 domain-containing protein - Nocardiopsis potens - 2 TMS

1.B.98.1.6  Porin PorA family protein of 363 aas and 2 TMSs.
Example: PorA of Catenulispora pinistramenti
Protein: WP_212021133.1 - porin PorA family protein - Catenulispora pinistramenti - 2 TMS

1.B.98.1.7  DUF3068 domain-containing protein of 321 aas and 2 TM
Example: DUF3068 domain protein of Nonomuraea glycinis
Protein: WP_189138742.1 - DUF3068 domain-containing protein - Nonomuraea glycinis - 2 TMS

1.B.98.1.8  PorA of 391 aas and 2 TMSs, N- and C-terminal (Piselli et al. 2022).
Example: PorA of Rhodococcus ruber
Protein: M2YRU5 - Uncharacterized protein - Rhodococcus ruber BKS 20-38 - 1 TMS

1.B.98.1.9  PgfA (MSMEG_0317), a periplasmic protein, interacts with trehalose monomycolate (TMM) and MmpL3 (TC# 2.A.6.5.6). It is a key determinant of polar growth and cell envelope composition in mycobacteria, and the LamA-mediated recruitment of this protein to one side of the cell is a required step in the establishment of cellular asymmetry (Gupta et al. 2022).
Example: PgfA of Mycolicibacterium smegmatis (Mycobacterium smegmatis; mycobacterium phlei)
Protein: pgfA (A0QP93) - Polar growth factor A - Mycolicibacterium smegmatis (strain ATCC 700084 / mc(2)155) (Mycobacterium smegmatis) - 1 TMS